Network: JAM1 interactions
KEGG network element N01956, Homo sapiens
Type: Reference

[Definition]
(JAM1,(ITGA5+ITGB3),LFA1) == JAM1 -> (AFDN,RAPGEF2/6),(PARD3/6+PRKCI),TJP1/2

[Steps]
1. (JAM1,(ITGA5+ITGB3),LFA1) (F11R, (ITGA5+ITGB3), (ITGAL+ITGB2)) forms a complex with JAM1 (F11R).
2. JAM1 activates (AFDN,RAPGEF2/6),(PARD3/6+PRKCI),TJP1/2 (AFDN, (RAPGEF2, RAPGEF6)), ((PARD3, PARD6A, PARD6B, PARD6G)+PRKCI), (TJP1, TJP2).

[Genes]
- F11R; F11 receptor (GeneID 50848)
- ITGA5; integrin subunit alpha 5 (GeneID 3678)
- ITGB3; integrin subunit beta 3 (GeneID 3690)
- ITGAL; integrin subunit alpha L (GeneID 3683)
- ITGB2; integrin subunit beta 2 (GeneID 3689)
- AFDN; afadin, adherens junction formation factor (GeneID 4301)
- RAPGEF2; Rap guanine nucleotide exchange factor 2 (GeneID 9693)
- RAPGEF6; Rap guanine nucleotide exchange factor 6 (GeneID 51735)
- PARD3; par-3 family cell polarity regulator (GeneID 56288)
- PARD6A; par-6 family cell polarity regulator alpha (GeneID 50855)
- PARD6B; par-6 family cell polarity regulator beta (GeneID 84612)
- PARD6G; par-6 family cell polarity regulator gamma (GeneID 84552)
- PRKCI; protein kinase C iota (GeneID 5584)
- TJP1; tight junction protein 1 (GeneID 7082)
- TJP2; tight junction protein 2 (GeneID 9414)

[Network maps]
- IgSF CAM signaling (nt06546)

[Pathways]
- IGSF CAM signaling (hsa04517)

[References]
- Garrido-Urbani S et al. Tight junction dynamics: the role of junctional adhesion molecules (JAMs). Cell Tissue Res 355:701-15 (2014) doi:10.1007/s00441-014-1820-1
- Wibbe N and Ebnet K. Cell Adhesion at the Tight Junctions: New Aspects and New Functions. Cells 12:cells12232701 (2023) doi:10.3390/cells12232701
- Ebnet K. Junctional Adhesion Molecules (JAMs): Cell Adhesion Receptors With Pleiotropic Functions in Cell Physiology and Development. Physiol Rev 97:1529-1554 (2017) doi:10.1152/physrev.00004.2017
